Reactions and enzymes of one metabolic pathway
1. 4-hydroxy-2,5-dimethylfuran-3(2H)-one + NADP+ = 4-hydroxy-5-methyl-2-methylenefuran-3(2H)-one + NADPH + H+
   enzyme: 2-methylene-furan-3-one reductase (EC 1.3.1.105)
   note: natural substrates
   ids: MetaCyc RXN-9563; BRENDA BR50779
2. UDP-alpha-D-glucose + 4-hydroxy-2,5-dimethyl-3(2H)-furanone = UDP + 2,5-dimethyl-4-oxo-4,5-dihydrofuran-3-yl beta-D-glucopyranoside
   enzyme: acylphloroglucinol glucosyltransferase (EC 2.4.1.358);  (EC 2.4.1.M28)
   note: natural substrates
   ids: MetaCyc RXN-9577; BRENDA BS445936
3. furaneol glucopyranoside + malonyl-CoA = malonyl-furaneol glucopyranoside + coenzyme A
   enzyme:  (EC 2.3.1)
   note: natural substrates
   ids: MetaCyc RXN-16210
4. beta-D-fructofuranose 1,6-bisphosphate = 1-deoxy-2,3-hexodiulose-6-phosphate + phosphate
   enzyme: no enzyme assigned
   note: natural substrates
   ids: MetaCyc RXN-18820
5. furaneol = furaneol (enol form)
   enzyme: no enzyme assigned
   note: This is a keto-enol tautomeric reaction |CITS: [12083877]|.; natural substrates
   ids: MetaCyc RXN-9571
6. S-adenosyl-L-methionine + furaneol (enol form) = H+ + mesifurane (enol form) + S-adenosyl-L-homocysteine
   enzyme:  (EC 2.1.1)
   note: natural substrates
   ids: MetaCyc RXN-9574
7. mesifurane = mesifurane (enol form)
   enzyme: no enzyme assigned
   note: This is a keto-enol tautomeric reaction |CITS: [12083877]|.; natural substrates
   ids: MetaCyc RXN-9575
8. 1-deoxy-2,3-hexodiulose-6-phosphate = 4-hydroxy-5-methyl-2-methylene-3(2H)-furanone + phosphate + H2O
   enzyme: no enzyme assigned
   note: natural substrates
   ids: MetaCyc RXN-9566
9. 4-hydroxy-5-methyl-2-methylene-3(2H)-furanone + NADH + H+ = 4-hydroxy-2,5-dimethyl-3(2H)-furanone + NAD+
   enzyme: 2-methylene-furan-3-one reductase (EC 1.3.1.105)
   note: natural substrates
   ids: MetaCyc RXN-9563_WOP; BRENDA BS421814
Gene names in square brackets are Swiss-Prot proteins with that EC number.

Pathway: furaneol and mesifurane biosynthesis (MetaCyc pathway; reactions matched in BKMS-react)